A drug

[Properties]
Formula: C29H31F3N2O3
Exact mass: 512.2287
Mol weight: 512.56

[Efficacy]
Hypnotic, Orexin receptor antagonist

[Targets]
HCRTR

[Pathways of the targets]
Neuroactive ligand-receptor interaction (hsa04080)

[Class]
Neuropsychiatric agent
DG03225  Orexin receptor antagonist

Name of this drug: Almorexant (INN)
KEGG drug D09964

[Classification]
Drug groups > Neuropsychiatric agent > DG03225  Orexin receptor antagonist
Target-based classification of drugs > G Protein-coupled receptors > Rhodopsin family > Orexin > HCRTR

[Cross-references]
CAS: 871224-64-5
PubChem: 124490633
LigandBox: D09964
